Complex: Succinyl-CoA synthetase, ADP-forming
Organism: Rattus norvegicus
Source: CORUM 5.0

Subunits:
- Suclg1
- Suclg2